(-)-maackiain biosynthesis

Organisms with evidence: Cicer arietinum, Pisum sativum
Source: PlantCyc 17.0

Identifier: PWY-2464
Pathway class: Isoflavonoid Phytoalexin Biosynthesis; Isoflavonoid Biosynthesis
Part of: superpathway of pterocarpan biosynthesis (via formononetin); superpathway of formononetin derivative biosynthesis
Linked pathways: (-)-maackiain -> maackiain conjugates interconversion -> (+)-pisatin biosynthesis; formononetin -> formononetin biosynthesis
Expected taxonomic range: Fabaceae
References: PMID 8071365, 7805842, 7625843

Summary:
Pterocarpan phytoalexins are antimicrobial compounds in leguminous plants formed upon pathogenic attacks and similar biotic stress-related events. Maackiain is together with medicarpin the main pterocarpan phytoalexin in chickpea and occurs there exclusively in a (-)-(6aR,11aR)-configuration [PMID 8071365]. Maackiain has also frequently been detected in other legumes. A systematic investigation within the tribe Phaseoleae (subfamilie Papilionoideae) showed that pterocarpans are the most common compounds isolated from those plants. Maackiain was allocated within the two subtribes Diocleinae and Erythrininae to 12 species representing 4 genera. The biosynthetic route of maackiain starts with formononetin, a 4'-methoxylated isoflavone, which is also the origin for the pterocarpans medicarpin in chickpea and pisatin in pea. The biosynthetic route differs in essentially two additional steps, one introducing a hydroxylgroup to the 3'-position of the isoflavone B-ring followed by another one forming the methylenedioxy bridge of maackiain. Frequently, malonate glucosides of pterocarpans are accumulated constitutively in below-ground organs of legumes, indicating that under certain physiological circumstances a metabolic link between isoflavone conjugation reactions and pterocarpan synthesis exists. The question of how the final stereochemistry is applied to the various pterocarpans is still under discussion. In leguminous plants pterocarpans have been found with different stereochemical orientation. Chick pea and alfalfa accumulate only (-)- or (6aR,11aR)-pterocarpans, whereas peanuts accumulate pterocarpans of the opposite stereochemistry (+)- (6aS, 11aS). There are even legumes known (scholar tree - Sophora japonica ), who can build up an racemic mixture of both (-)- and (+)-pterocarpans. The stereochemistry of this phytoalexins can be crucial since it has been found that pathogens cannot break down the opposite enantiomer of the pterocarpans usually found in their target plants. There are two possibilities to introduce stereo-specificity to pterocarpans, one is that the reduction of the first chiral center (6a), catalyzed by the isoflavanone reductase, determines the final stereochemistry of the pterocarpans. It has been argued that once this center is fixed the second chiral center (11a) cannot invert the stereochemistry which would cause undue ring strain [PMID 7805842]. This would require isoflavone reductase(s) catalyzing two different stereospecific reactions. The other possibility is that the stereochemistry alters after the first reduction. So far, there has been no specific (-)- or (+)-isoflavone reductase identified in plants. The isoflavones isolated to date possess only one configuration, which is the (-)- or (6aR,11aR). It is not clear yet how this configuration is converted into the opposite form such as in plants like pea and peanut, where the (+)-pterocarpans accumulate. It has been suggested that a special epimerase exists in this plants, which carries out the epimerization on the stage of either the isoflavanones or pterocarpanes. However the existence of such an enzyme remains to be shown [PMID 8071365] [PMID 7805842] [PMID 7625843].

Reactions in order:
1. formononetin + dioxygen + a reduced [NADPH-hemoprotein reductase] => calycosin + H2O + an oxidized [NADPH-hemoprotein reductase] (EC 1.14.14.88; RXN-3762)
   enzyme: isoflavone 3'-hydroxylase [Cicer arietinum], gene not recorded; inhibited by tetcyclacis, juglone, BAS 110
2. calycosin + a reduced [NADPH-hemoprotein reductase] + dioxygen => pseudobaptigenin + an oxidized [NADPH-hemoprotein reductase] + H2O (EC 1.14.19.63; RXN-3763)
   enzyme: pseudobaptigenin synthase [Cicer arietinum], gene not recorded; inhibited by plumbagin, ketoconazole, juglone
3. pseudobaptigenin + a reduced [NADPH-hemoprotein reductase] + dioxygen => 2'-hydroxypseudobaptigenin + an oxidized [NADPH-hemoprotein reductase] + H2O (EC 1.14.14.89; RXN-3765)
   enzyme: 4'-methoxyisoflavone 2'-hydroxylase [Zea mays], gene not recorded (protein Zm00001d034097_P001)
   enzyme: isoflavone 2'-hydroxylase [Medicago truncatula], encoded by CYP81E7; located in perinuclear space, endoplasmic reticulum
   enzyme: isoflavone 2'-hydroxylase [Cicer arietinum], encoded by CYP81E3
   enzyme: isoflavone 2'-hydroxylase [Glycyrrhiza glabra], encoded by CYP81E1
4. 2'-hydroxypseudobaptigenin + NADPH + H+ => (3R)-sophorol + NADP+ (EC 1.3.1.45; RXN-3766)
   enzyme: isoflavone reductase [Pisum sativum], encoded by IFR
   enzyme: isoflavone reductase [Cicer arietinum], gene not recorded
5. (3R)-sophorol + NADPH + H+ => (3R,4R)-3-(6-hydroxy-1,3-benzodioxol-5-yl)-3,4-dihydro-2H-chromene-4,7-diol + NADP+ (EC 1.1.1.348; RXN-3768)
   enzyme: pterocarpan synthase [Cicer arietinum], gene not recorded
6. (3R,4R)-3-(6-hydroxy-1,3-benzodioxol-5-yl)-3,4-dihydro-2H-chromene-4,7-diol => (-)-maackiain + H2O (EC 4.2.1.139; RXN-13700)
   no enzyme is linked to this step in the database

Genes (4): CYP81E7, CYP81E3, CYP81E1, IFR
